Pyruvate-dehydrogenases (cpd28014) in ModelSEED biochemistry

MetaCyc Pyruvate-dehydrogenases

Formed in:
- H2O + Phosphorylated-pyruvate-dehydrogenases <=> Phosphate + Pyruvate-dehydrogenases (rxn17850, EC 3.1.3.43)
Consumed in:
- ATP + Pyruvate-dehydrogenases <=> ADP + Phosphorylated-pyruvate-dehydrogenases (rxn17687, EC 2.7.11.2)